Pathway figure: Synthetic Pathway to Penicillin G and Cefotaximea
Paper: Biosynthetic Incorporation of Site-Specific Isotopes in β-Lactam Antibiotics Enables Biophysical Studies. Jacek Kozuch, et al. ACS Chem Biol. ;15(5):1148-1153. PMC7229998, SF1

Caption: aBiosynthetic production of penicillin G by Penicillium rubens (WIS 54-1255; green box) and cephalosporin C by Acremonium chrysogenum (CW-19; blue box), which can be converted in vitro to cefotaxime (red box). The position of the site-specific 13C carbonyl (C═O) label is indicated in red and blue for PenG and CTX, respectively.
